MNXR144346: reaction in the MetaNetX namespace

Reaction: deamido-NAD(+) + ubiquinol-2 = ubiquinone-1 + nicotinamide hypoxanthine dinucleotide
Not balanced or not checked.
Compounds:
- deamido-NAD(+) (MNXM1103300; chebi:58437), C21H24N6O15P2, charge -2, SMILES NC1=NC=NC2=C1N=CN2[C@@H]1O[C@H](COP(=O)([O-])OP(=O)([O-])OC[C@H]2O[C@@H]([N+]3=CC(C(=O)[O-])=CC=C3)[C@H](O)[C@@H]2O)[C@@H](O)[C@H]1O
- ubiquinol-2 (MNXM13204; chebi:167578), C19H28O4, charge 0, SMILES COC1=C(O)C(C)=C(C/C=C(\C)CCC=C(C)C)C(O)=C1OC
- ubiquinone-1 (MNXM113802; chebi:46234), C14H18O4, charge 0, SMILES COC1=C(OC)C(=O)C(CC=C(C)C)=C(C)C1=O
- nicotinamide hypoxanthine dinucleotide (MNXM507495; metacycM:CPD0-1117), C21H26N6O15P2, charge -2, SMILES NC(=O)C1=CN([C@@H]2O[C@H](COP(=O)([O-])OP(=O)([O-])OC[C@H]3O[C@@H](N4C=NC5=C4N=CNC5=O)[C@H](O)[C@@H]3O)[C@@H](O)[C@H]2O)C=CC1
EC numbers: 1.6.5.11 (Transferred entry: 1.6.5.9)

The same reaction in each source database:
- SABIO-RK 11399: H+ + Deamino-NADH + Ubiquinone-1 = Deamino-NAD+ + Ubiquinol
